Caption: Potential mechanism of QSG efficacy on HF rats. QSG improved heart function and decreased cardiac remodeling by regulating the calcium signaling pathway. QSG ameliorated cytoplasmic Ca2+ overload in the cardiac cells, manifested by downregulation of CaV1.2 and upregulation of the SERCA2a and further confirmed by inhibition of CaMKII and CaN after QSG treatment.
Paper: The Protective Effect of Qishen Granule on Heart Failure after Myocardial Infarction through Regulation of Calcium Homeostasis. Xiaomin Yang, et al. Evid Based Complement Alternat Med. 2020;2020:1868974. PMC7603572, Figure 5
Pathway figure: Mechanism of QSG efficacy on HF rats
